Relations of Homo sapiens TRIM22 in Comparative Toxicogenomics Database, through Pathway Commons
Gene-to-gene relations here were derived automatically, often by joining two papers through a shared chemical. They need not mean that one gene acts on the other.

TRIM22 has its expression controlled by IFNA1 [PMID 20370541]; IFNA13 [PMID 20370541]; NOG [PMID 27188386]; PGR [PMID 37009741]; TGFB1 [PMID 30165855]; TP53 [PMID 37009741].
TRIM22 is affected by (-)-demecolcine [PMID 23649840]; (-)-epigallocatechin 3-gallate [PMID 22079256]; (S)-colchicine [PMID 24211769]; 17alpha-ethynylestradiol [PMID 18936297]; 17beta-estradiol [PMID 30165855]; 4,4'-sulfonyldiphenol [PMID 34186270]; 5-aza-2'-deoxycytidine [PMID 21856257, 23300844]; Arsenic [PMID 25304211]; BKM120 [PMID 36139627]; Bisphenol B [PMID 34186270]; N-Acetyl-S-(1,2-dichlorovinyl)-cysteine [PMID 16844155]; S-(1,2-dichlorovinyl)-L-cysteine [PMID 35811015]; Vincristine [PMID 23649840]; adenine [PMID 24211769]; aflatoxin B1 [PMID 20106945, 21632981, 21641981, 27153756]; all-trans-retinoic acid [PMID 21934132, 23830798, 33167477]; benzo[a]pyrene [PMID 20106945, 21632981, 21871943, 22316170, 27901495]; benzo[a]pyrene diol epoxide I [PMID 20382639]; birabresib [PMID 35486664]; bis(2-ethylhexyl) phthalate [PMID 31163220]; bisphenol A [PMID 34186270, 37009741]; bisphenol F [PMID 34186270]; butanal [PMID 26079696]; carbamazepine [PMID 25979313]; cisplatin [PMID 23300844, 27392435, 27594783].
TRIM22 is affected by cobalt dichloride [PMID 19320972]; copper(II) sulfate [PMID 19549813]; cyclosporin A [PMID 20106945, 25562108, 27989131]; dimethylarsinous acid [PMID 23487506]; disodium selenite [PMID 24383545]; dorsomorphin [PMID 27188386]; doxorubicin [PMID 29803840, 30031762]; entinostat [PMID 26272509, 27188386]; ethanol [PMID 28986285]; ethyl methanesulfonate [PMID 23649840]; formaldehyde [PMID 23649840]; isotretinoin [PMID 18769122]; lipopolysaccharide [PMID 28070326, 35811015]; lucanthone [PMID 21148553]; methyl methanesulfonate [PMID 23649840]; methylarsonous acid [PMID 22108045, 23487506, 24625837]; methylmercury chloride [PMID 23179753, 26272509, 27188386, 28001369]; mifepristone [PMID 37009741]; nickel atom [PMID 24768652, 25583101]; nickel sulfate [PMID 16780908]; paracetamol [PMID 21420995, 22230336, 26690555, 29067470]; potassium chromate [PMID 22079256]; progesterone [PMID 37009741]; quercetin [PMID 21632981]; silicon dioxide [PMID 25895662].
TRIM22 is affected by sodium arsenite [PMID 17879257, 25199682, 34032870]; sotorasib [PMID 36139627]; succimer [PMID 26378955]; sulforaphane [PMID 26833863]; sunitinib [PMID 31533062]; tamoxifen [PMID 19155303]; temozolomide [PMID 31758290]; thimerosal [PMID 27188386]; trametinib [PMID 36139627]; triclosan [PMID 30510588]; tris(2-butoxyethyl) phosphate [PMID 29024780]; urethane [PMID 28818685]; valproic acid [PMID 23179753, 24935251, 25979313, 28001369, 29154799]; vorinostat [PMID 18769122]; zidovudine [PMID 20370541]; zoledronic acid [PMID 20977926].